Itgav-Itgb3-Tgm2 complex
Rattus norvegicus, CORUM

Complexes of transglutaminase with integrins are formed inside the cell during biosynthesis and accumulate on the surface and in focal adhesions. Since Itgav from rat was not available in the UniProt database at the time of annotation, the orthologous protein from mouse was used.

Synonyms: integrin complex
Functions: protein binding; cell adhesion; plasma membrane
Purification: coimmunoprecipitation
Reference: PMID 10684262

Subunits (3):
- Itgav (integrin subunit alpha V): Integrin alpha-V
- Itgb3 (integrin subunit beta 3): Integrin beta
- Tgm2 (transglutaminase 2): Protein Tgm2
